Pathway figure: Kin regulates macrophage polarization through MAPK, NFKB, and STAT6 signaling pathways
Paper: An Emerging Target in the Battle against Osteoarthritis: Macrophage Polarization. Yulong Sun, et al. Int J Mol Sci. 2020 Nov;21(22):8513. PMC7697192, Figure 2
Text mining of the figure suggests these Homo sapiens genes: KIN, STAT6, ARG1, IL10, IL6, IL1B

Caption: Kin regulates macrophage polarization through MAPK, NF-κB, and STAT6 signaling pathways. When macrophages are stimulated by LPS+IFN-γ, the major components of the NF-κB signaling pathway (IKK, IκBα, and p65) are phosphorylated sequentially. Kin inhibits the activation of a series of signaling pathways in macrophages, including the p-JNK, p-ERK, p-P38, and p-p65 signaling pathways. Finally, the expression of M1-related genes (IL-6, IL-1β, TNF-α, and IL-12) in macrophages is down-regulated by Kin. Kin, kinsenoside; MAPK, mitogen-activated protein kinase; NF-κB, nuclear factor-κ-gene binding; STAT6, signal transducer and activator of transcription 6; LPS, lipopolysaccharide; IFN-γ, interferon-γ; JNK, c-Jun N-terminal kinase; ERK, extracellular regulated protein kinase.
